Left side:
- keto-D-fructose 6-phosphate [D-fructose 6-phosphate(2−)]: CHEBI:57579; formula C6H11O9P, charge -2; SMILES O=C(CO)[C@@H](O)[C@H](O)[C@H](O)COP(=O)([O-])[O-]
- CTP [CTP(4−)]: CHEBI:37563; formula C9H12N3O14P3, charge -4; SMILES Nc1ccn([C@@H]2O[C@H](COP(=O)([O-])OP(=O)([O-])OP(=O)([O-])[O-])[C@@H](O)[C@H]2O)c(=O)n1
- H(+) [hydron]: CHEBI:15378; formula H, charge 1; SMILES [H+]
Right side:
- CDP-6-keto-D-fructose [CDP-6-keto-D-fructose(2−)]: CHEBI:230461; formula C15H23N3O16P2, charge -2; SMILES Nc1ccn([C@@H]2O[C@H](COP(=O)([O-])OP(=O)([O-])OC[C@@H](O)[C@@H](O)[C@H](O)C(=O)CO)[C@@H](O)[C@H]2O)c(=O)n1
- diphosphate [diphosphate(3−)]: CHEBI:33019; formula HO7P2, charge -3; SMILES O=P([O-])([O-])OP(=O)([O-])O
Reaction SMILES (left to right): O=C(CO)[C@@H](O)[C@H](O)[C@H](O)COP(=O)([O-])[O-].NC1=NC(=O)N([C@@H]2O[C@H](COP(=O)([O-])OP(=O)([O-])OP(=O)([O-])[O-])[C@@H](O)[C@H]2O)C=C1.[H+]>>NC1=NC(=O)N([C@@H]2O[C@H](COP(=O)([O-])OP(=O)([O-])OC[C@@H](O)[C@@H](O)[C@H](O)C(=O)CO)[C@@H](O)[C@H]2O)C=C1.O=P([O-])([O-])OP(=O)([O-])O
Status: approved, chemically balanced.

Enzymes curated in Swiss-Prot (1 proteins, 1 organisms):
- Campylobacter jejuni: HS5.18, D-fructose-6-phosphate cytidylyltransferase (A0A0Q3NN41; physiological direction left-to-right; experimental; PMID:38386885)

Literature: PMID:38386885

These participants make up RHEA:79531: keto-D-fructose 6-phosphate + CTP + H(+) = CDP-6-keto-D-fructose + diphosphate
